# Liothyronine hydrochloride
KEGG drug D08129
Also called: Thyrotradin (TN)

## Properties
  Formula: C15H12I3NO4. HCl
  Exact mass: 686.7667
  Mol weight: 687.43

## Efficacy
  Replenisher (thyroid hormone)

## Targets
  NR1A (THR)

## Pathways of the targets
  Neuroactive ligand-receptor interaction (hsa04080)

## Interactions
  Drug interaction

## Class
  Hormonal agent
  DG01953  Thyroid preparation
  DG01608  Thyroid hormone replenisher

## Classification
  Drug groups > Hormonal agent > DG01953  Thyroid preparation > DG01608  Thyroid hormone replenisher > DG01372  Liothyronine
  Target-based classification of drugs > Nuclear receptors > Thyroid hormone like receptors > Thyroid hormone receptor (THR) > NR1A (THR)

## Comment
  Chemical structure group: DG01372
  Product (DG01372): D01011<JP/US>

## Cross-references
  CAS: 6138-47-2
  PubChem: 96024819
  LigandBox: D08129
  J-GLOBAL: J231.516E
